Network of Neurotrophin signaling pathway
Generalized Bayesian Factor Analysis for Integrative Clustering with Applications to Multi-Omics Data. Eun Jeong Min, et al. Proc Int Conf Data Sci Adv Anal. 2018 Oct;2018:109-119. PMC6521881, Fig. 2

Network of Neurotrophin signaling pathway. Each node are genes selected by GBFA incorporating the network information.

Possible Homo sapiens genes, matched automatically to the figure's text: TP53, BDNF, MAP2K7, CRK, HRAS, GSK3B, GRB2, MAP2K1, IRS1
